H4C8 (Homo sapiens): relations recorded in PhosphoSitePlus

H4C8 has its phosphorylation controlled by PAK2 [PMID 16674116, 16807684, 17494752, 18212344, 18669648, 19690332 and 35 more]; TNK2 [PMID 17360941, 18083107, 19764811, 20068231, 20164059, 20833797 and 16 more]; TRPM6 [PMID 17644761, 28784805, 30270107].